perfluorooctane sulfonic acid (part 32 of 39)
Mus musculus, Comparative Toxicogenomics Database, MeSH C076994

- perfluorooctane sulfonic acid results in decreased expression of and results in decreased activity of SOD1 protein (PMID 36988283)
- [perfluorooctane sulfonic acid co-treated with Cellulose] results in increased expression of SOD2 mRNA (PMID 36331819)
- [perfluorooctane sulfonic acid co-treated with Inulin] results in decreased expression of SOD3 mRNA (PMID 36331819)
- [perfluorooctane sulfonic acid co-treated with Cellulose] results in decreased expression of SON mRNA (PMID 36331819)
- [perfluorooctane sulfonic acid co-treated with Cellulose] results in decreased expression of SORBS1 mRNA (PMID 36331819)
- [perfluorooctane sulfonic acid co-treated with Inulin] results in increased expression of SORD mRNA (PMID 36331819)
- [perfluorooctane sulfonic acid co-treated with Cellulose] results in decreased expression of SORT1 mRNA (PMID 36331819)
- [perfluorooctane sulfonic acid co-treated with Inulin] results in decreased expression of SORT1 mRNA (PMID 36331819)
- [perfluorooctane sulfonic acid co-treated with Pectins] results in decreased expression of SORT1 mRNA (PMID 36331819)
- [perfluorooctane sulfonic acid co-treated with Cellulose] results in decreased expression of SOS2 mRNA (PMID 36331819)
- [perfluorooctane sulfonic acid co-treated with Cellulose] results in increased expression of SOX12 mRNA (PMID 36331819)
- [perfluorooctane sulfonic acid co-treated with Cellulose] results in increased expression of SOX18 mRNA (PMID 36331819)
- [perfluorooctane sulfonic acid co-treated with Cellulose] results in decreased expression of SOX5 mRNA (PMID 36331819)
- [perfluorooctane sulfonic acid co-treated with Cellulose] results in decreased expression of SOX6OS mRNA (PMID 36331819)
- [perfluorooctane sulfonic acid co-treated with Cellulose] results in increased expression of SOX7 mRNA (PMID 36331819)
- [perfluorooctane sulfonic acid co-treated with Inulin] results in decreased expression of SOX9 mRNA (PMID 36331819)
- [perfluorooctane sulfonic acid co-treated with Pectins] results in decreased expression of SP1 mRNA (PMID 36331819)
- [perfluorooctane sulfonic acid co-treated with Cellulose] results in increased expression of SP110 mRNA (PMID 36331819)
- [perfluorooctane sulfonic acid co-treated with Pectins] results in increased expression of SP3OS mRNA (PMID 36331819)
- [perfluorooctane sulfonic acid co-treated with Cellulose] results in decreased expression of SPAG9 mRNA (PMID 36331819)
- [perfluorooctane sulfonic acid co-treated with Cellulose] results in increased expression of SPARC mRNA (PMID 36331819)
- [perfluorooctane sulfonic acid co-treated with Inulin] results in decreased expression of SPARCL1 mRNA (PMID 36331819)
- [perfluorooctane sulfonic acid co-treated with Pectins] results in decreased expression of SPARCL1 mRNA (PMID 36331819)
- [perfluorooctane sulfonic acid co-treated with Pectins] results in decreased expression of SPATA13 mRNA (PMID 36331819)
- [perfluorooctane sulfonic acid co-treated with Inulin] results in decreased expression of SPATA17 mRNA (PMID 36331819)
- [perfluorooctane sulfonic acid co-treated with Pectins] results in increased expression of SPATA7 mRNA (PMID 36331819)
- [perfluorooctane sulfonic acid co-treated with Cellulose] results in decreased expression of SPATC1L mRNA (PMID 36331819)
- [perfluorooctane sulfonic acid co-treated with Cellulose] results in increased expression of SPATS2 mRNA (PMID 36331819)
- [perfluorooctane sulfonic acid co-treated with Cellulose] results in increased expression of SPC24 mRNA (PMID 36331819)
- [perfluorooctane sulfonic acid co-treated with Inulin] results in increased expression of SPC24 mRNA (PMID 36331819)
- [perfluorooctane sulfonic acid co-treated with Pectins] results in increased expression of SPC24 mRNA (PMID 36331819)
- [perfluorooctane sulfonic acid co-treated with Cellulose] results in decreased expression of SPEN mRNA (PMID 36331819)
- [perfluorooctane sulfonic acid co-treated with Inulin] results in decreased expression of SPEN mRNA (PMID 36331819)
- [perfluorooctane sulfonic acid co-treated with Cellulose] results in decreased expression of SPG11 mRNA (PMID 36331819)
- [perfluorooctane sulfonic acid co-treated with Cellulose] results in increased expression of SPG21 mRNA (PMID 36331819)
- [perfluorooctane sulfonic acid co-treated with Cellulose] results in increased expression of SPG7 mRNA (PMID 36331819)
- [perfluorooctane sulfonic acid co-treated with Inulin] results in increased expression of SPG7 mRNA (PMID 36331819)
- [perfluorooctane sulfonic acid co-treated with Cellulose] results in decreased expression of SPHK2 mRNA (PMID 36331819)
- [perfluorooctane sulfonic acid co-treated with Cellulose] results in increased expression of SPI1 mRNA (PMID 36331819)
- [perfluorooctane sulfonic acid co-treated with Cellulose] results in increased expression of SPIC mRNA (PMID 36331819)
- [perfluorooctane sulfonic acid co-treated with Cellulose] results in decreased expression of SPIN1 mRNA (PMID 36331819)
- [perfluorooctane sulfonic acid co-treated with Inulin] results in decreased expression of SPIN1 mRNA (PMID 36331819)
- [perfluorooctane sulfonic acid co-treated with Inulin] results in decreased expression of SPINK1 mRNA (PMID 36331819)
- [perfluorooctane sulfonic acid co-treated with Inulin] results in decreased expression of SPINT1 mRNA (PMID 36331819)
- [perfluorooctane sulfonic acid co-treated with Cellulose] results in increased expression of SPINT2 mRNA (PMID 36331819)
- [perfluorooctane sulfonic acid co-treated with Inulin] results in increased expression of SPINT2 mRNA (PMID 36331819)
- [perfluorooctane sulfonic acid co-treated with Pectins] results in increased expression of SPINT2 mRNA (PMID 36331819)
- [perfluorooctane sulfonic acid co-treated with Cellulose] results in increased expression of SPIRE2 mRNA (PMID 36331819)
- [perfluorooctane sulfonic acid co-treated with Inulin] results in increased expression of SPIRE2 mRNA (PMID 36331819)
- [perfluorooctane sulfonic acid co-treated with Pectins] results in increased expression of SPIRE2 mRNA (PMID 36331819)
- [perfluorooctane sulfonic acid co-treated with Pectins] results in decreased expression of SPN mRNA (PMID 36331819)
- [Dietary Fats co-treated with perfluorooctane sulfonic acid] results in increased expression of SPNS2 mRNA (PMID 33483757)
- [perfluorooctane sulfonic acid co-treated with Cellulose] results in increased expression of SPNS2 mRNA (PMID 36331819)
- [perfluorooctane sulfonic acid co-treated with Inulin] results in increased expression of SPNS2 mRNA (PMID 36331819)
- [perfluorooctane sulfonic acid co-treated with Pectins] results in increased expression of SPNS2 mRNA (PMID 36331819)
- [perfluorooctane sulfonic acid co-treated with Cellulose] results in increased expression of SPNS3 mRNA (PMID 36331819)
- [perfluorooctane sulfonic acid co-treated with Inulin] results in decreased expression of SPON1 mRNA (PMID 36331819)
- [perfluorooctane sulfonic acid co-treated with Cellulose] results in decreased expression of SPOP mRNA (PMID 36331819)
- [perfluorooctane sulfonic acid co-treated with Inulin] results in decreased expression of SPP1 mRNA (PMID 36331819)
- [perfluorooctane sulfonic acid co-treated with Cellulose] results in decreased expression of SPPL2A mRNA (PMID 36331819)
- [perfluorooctane sulfonic acid co-treated with Cellulose] results in increased expression of SPRED1 mRNA (PMID 36331819)
- [perfluorooctane sulfonic acid co-treated with Inulin] results in decreased expression of SPRED1 mRNA (PMID 36331819)
- [perfluorooctane sulfonic acid co-treated with Inulin] results in decreased expression of SPRED2 mRNA (PMID 36331819)
- [perfluorooctane sulfonic acid co-treated with Cellulose] results in increased expression of SPRR1A mRNA (PMID 36331819)
- [perfluorooctane sulfonic acid co-treated with Cellulose] results in decreased expression of SPRTN mRNA (PMID 36331819)
- [perfluorooctane sulfonic acid co-treated with Inulin] results in decreased expression of SPRY1 mRNA (PMID 36331819)
- [perfluorooctane sulfonic acid co-treated with Pectins] results in decreased expression of SPRY4 mRNA (PMID 36331819)
- [perfluorooctane sulfonic acid co-treated with Cellulose] results in increased expression of SPRYD7 mRNA (PMID 36331819)
- [perfluorooctane sulfonic acid co-treated with Inulin] results in increased expression of SPRYD7 mRNA (PMID 36331819)
- [perfluorooctane sulfonic acid co-treated with Pectins] results in increased expression of SPRYD7 mRNA (PMID 36331819)
- [perfluorooctane sulfonic acid co-treated with Cellulose] results in increased expression of SPTAN1 mRNA (PMID 36331819)
- [perfluorooctane sulfonic acid co-treated with Cellulose] results in increased expression of SPTLC1 mRNA (PMID 36331819)
- [perfluorooctane sulfonic acid co-treated with Cellulose] results in increased expression of SPTLC2 mRNA (PMID 36331819)
- [perfluorooctane sulfonic acid co-treated with Pectins] results in increased expression of SPTLC2 mRNA (PMID 36331819)
- [perfluorooctane sulfonic acid co-treated with Cellulose] results in increased expression of SPTLC3 mRNA (PMID 36331819)
- [perfluorooctane sulfonic acid co-treated with Inulin] results in increased expression of SPTLC3 mRNA (PMID 36331819)
- [perfluorooctane sulfonic acid co-treated with Cellulose] results in increased expression of SPTSSA mRNA (PMID 36331819)
- [perfluorooctane sulfonic acid co-treated with Cellulose] results in decreased expression of SPTY2D1 mRNA (PMID 36331819)
- [perfluorooctane sulfonic acid co-treated with Inulin] results in decreased expression of SPTY2D1 mRNA (PMID 36331819)
- [perfluorooctane sulfonic acid co-treated with Cellulose] results in increased expression of SQSTM1 mRNA (PMID 36331819)
- PP242 inhibits the reaction [perfluorooctane sulfonic acid results in decreased degradation of SQSTM1 protein] (PMID 32861759)
- [perfluorooctane sulfonic acid co-treated with Cellulose] results in increased expression of SRC mRNA (PMID 36331819)
- [perfluorooctane sulfonic acid co-treated with Pectins] results in decreased expression of SRCAP mRNA (PMID 36331819)
- [perfluorooctane sulfonic acid co-treated with Inulin] results in increased expression of SRD5A1 mRNA (PMID 36331819)
- [perfluorooctane sulfonic acid co-treated with Cellulose] results in increased expression of SRD5A3 mRNA (PMID 36331819)
- [perfluorooctanoic acid co-treated with perfluorooctane sulfonic acid co-treated with ammonium 2,3,3,3-tetrafluoro-2-(heptafluoropropoxy)-propanoate co-treated with perfluorobutanesulfonic acid] results in increased expression of SREBF1 mRNA (PMID 39141488)
- [perfluorooctane sulfonic acid co-treated with Cellulose] results in decreased expression of SREBF2 mRNA (PMID 36331819)
- [perfluorooctane sulfonic acid co-treated with Pectins] results in increased expression of SREK1IP1 mRNA (PMID 36331819)
- [perfluorooctane sulfonic acid co-treated with Cellulose] results in decreased expression of SRGAP3 mRNA (PMID 36331819)
- [perfluorooctane sulfonic acid co-treated with Inulin] results in decreased expression of SRGAP3 mRNA (PMID 36331819)
- [perfluorooctane sulfonic acid co-treated with Cellulose] results in increased expression of SRM mRNA (PMID 36331819)
- [perfluorooctane sulfonic acid co-treated with Inulin] results in increased expression of SRM mRNA (PMID 36331819)
- [perfluorooctane sulfonic acid co-treated with Pectins] results in increased expression of SRM mRNA (PMID 36331819)
- [perfluorooctane sulfonic acid co-treated with Pectins] results in decreased expression of SRMS mRNA (PMID 36331819)
- [perfluorooctane sulfonic acid co-treated with Cellulose] results in increased expression of SRP14 mRNA (PMID 36331819)
- [perfluorooctane sulfonic acid co-treated with Cellulose] results in increased expression of SRP19 mRNA (PMID 36331819)
- [perfluorooctane sulfonic acid co-treated with Pectins] results in decreased expression of SRP54C mRNA (PMID 36331819)
- [perfluorooctane sulfonic acid co-treated with Inulin] results in decreased expression of SRP72 mRNA (PMID 36331819)
- [perfluorooctane sulfonic acid co-treated with Cellulose] results in decreased expression of SRPRA mRNA (PMID 36331819)
- [perfluorooctane sulfonic acid co-treated with Cellulose] results in increased expression of SRPRB mRNA (PMID 36331819)
- [perfluorooctane sulfonic acid co-treated with Inulin] results in decreased expression of SRRM2 mRNA (PMID 36331819)
- [perfluorooctane sulfonic acid co-treated with Pectins] results in decreased expression of SRRM2 mRNA (PMID 36331819)
- [perfluorooctane sulfonic acid co-treated with Inulin] results in decreased expression of SRRM4 mRNA (PMID 36331819)
- [perfluorooctane sulfonic acid co-treated with Cellulose] results in decreased expression of SRRT mRNA (PMID 36331819)
- [perfluorooctane sulfonic acid co-treated with Pectins] results in increased expression of SRSF12 mRNA (PMID 36331819)
- [perfluorooctane sulfonic acid co-treated with Pectins] results in decreased expression of SRSF2 mRNA (PMID 36331819)
- [perfluorooctane sulfonic acid co-treated with Cellulose] results in decreased expression of SRSF4 mRNA (PMID 36331819)
- [perfluorooctane sulfonic acid co-treated with Pectins] results in decreased expression of SRSF4 mRNA (PMID 36331819)
- [perfluorooctane sulfonic acid co-treated with Cellulose] results in increased expression of SRXN1 mRNA (PMID 36331819)
- [perfluorooctane sulfonic acid co-treated with Pectins] results in increased expression of SRXN1 mRNA (PMID 36331819)
- [perfluorooctane sulfonic acid co-treated with Cellulose] results in increased expression of SSB mRNA (PMID 36331819)
- [perfluorooctane sulfonic acid co-treated with Cellulose] results in increased expression of SSBP1 mRNA (PMID 36331819)
- [perfluorooctane sulfonic acid co-treated with Pectins] results in increased expression of SSBP1 mRNA (PMID 36331819)
- [perfluorooctane sulfonic acid co-treated with Cellulose] results in increased expression of SSBP4 mRNA (PMID 36331819)
- [perfluorooctane sulfonic acid co-treated with Cellulose] results in increased expression of SSC4D mRNA (PMID 36331819)
- [perfluorooctane sulfonic acid co-treated with Pectins] results in increased expression of SSH1 mRNA (PMID 36331819)
- [perfluorooctane sulfonic acid co-treated with Pectins] results in increased expression of SSPN mRNA (PMID 36331819)
- [perfluorooctane sulfonic acid co-treated with Pectins] results in increased expression of SSR3 mRNA (PMID 36331819)
- [perfluorooctane sulfonic acid co-treated with Pectins] results in decreased expression of SSRP1 mRNA (PMID 36331819)
- [perfluorooctane sulfonic acid co-treated with Inulin] results in decreased expression of SSTR2 mRNA (PMID 36331819)
- [perfluorooctane sulfonic acid co-treated with Cellulose] results in increased expression of ST13 mRNA (PMID 36331819)
- [perfluorooctane sulfonic acid co-treated with Cellulose] results in decreased expression of ST3GAL3 mRNA (PMID 36331819)
- [perfluorooctane sulfonic acid co-treated with Inulin] results in decreased expression of ST3GAL3 mRNA (PMID 36331819)
- [perfluorooctane sulfonic acid co-treated with Pectins] results in decreased expression of ST3GAL3 mRNA (PMID 36331819)
- [perfluorooctane sulfonic acid co-treated with Cellulose] results in decreased expression of ST3GAL4 mRNA (PMID 36331819)
- [perfluorooctane sulfonic acid co-treated with Cellulose] results in decreased expression of ST3GAL5 mRNA (PMID 36331819)
- [perfluorooctane sulfonic acid co-treated with Cellulose] results in decreased expression of ST6GALNAC6 mRNA (PMID 36331819)
- [perfluorooctane sulfonic acid co-treated with Pectins] results in decreased expression of ST7L mRNA (PMID 36331819)
- [perfluorooctane sulfonic acid co-treated with Inulin] results in decreased expression of ST8SIA3 mRNA (PMID 36331819)
- [perfluorooctane sulfonic acid co-treated with Cellulose] results in decreased expression of STAG2 mRNA (PMID 36331819)
- [perfluorooctane sulfonic acid co-treated with Cellulose] results in increased expression of STAMBPL1 mRNA (PMID 36331819)
- [perfluorooctane sulfonic acid co-treated with Cellulose] results in decreased expression of STAP1 mRNA (PMID 36331819)
- [perfluorooctane sulfonic acid co-treated with Inulin] results in decreased expression of STAP1 mRNA (PMID 36331819)
- [N-(2-(4-bromocinnamylamino)ethyl)-5-isoquinolinesulfonamide co-treated with SB 203580] inhibits the reaction [perfluorooctane sulfonic acid results in decreased expression of STAR protein] (PMID 33359577)
- N-(2-(4-bromocinnamylamino)ethyl)-5-isoquinolinesulfonamide inhibits the reaction [perfluorooctane sulfonic acid results in decreased expression of STAR protein] (PMID 33359577)
- SB 203580 inhibits the reaction [perfluorooctane sulfonic acid results in decreased expression of STAR protein] (PMID 33359577)
- [perfluorooctane sulfonic acid co-treated with Cellulose] results in decreased expression of STARD13 mRNA (PMID 36331819)
- [perfluorooctane sulfonic acid co-treated with Inulin] results in decreased expression of STARD13 mRNA (PMID 36331819)
- [perfluorooctane sulfonic acid co-treated with Cellulose] results in increased expression of STARD3NL mRNA (PMID 36331819)
- [perfluorooctane sulfonic acid co-treated with Inulin] results in increased expression of STARD3NL mRNA (PMID 36331819)
- [perfluorooctane sulfonic acid co-treated with Pectins] results in increased expression of STARD3NL mRNA (PMID 36331819)
- [perfluorooctane sulfonic acid co-treated with Cellulose] results in decreased expression of STARD4 mRNA (PMID 36331819)
- [perfluorooctane sulfonic acid co-treated with Cellulose] results in increased expression of STARD5 mRNA (PMID 36331819)
- [perfluorooctane sulfonic acid co-treated with Pectins] results in increased expression of STARD5 mRNA (PMID 36331819)
- [perfluorooctane sulfonic acid co-treated with Cellulose] results in decreased expression of STARD8 mRNA (PMID 36331819)
- [perfluorooctane sulfonic acid co-treated with Cellulose] results in decreased expression of STAT1 mRNA (PMID 36331819)
- [perfluorooctane sulfonic acid co-treated with Cellulose] results in decreased expression of STAT2 mRNA (PMID 36331819)
- [perfluorooctane sulfonic acid co-treated with Inulin] results in decreased expression of STAT2 mRNA (PMID 36331819)
- [perfluorooctane sulfonic acid co-treated with Pectins] results in decreased expression of STAT2 mRNA (PMID 36331819)
- [perfluorooctane sulfonic acid co-treated with Pectins] results in decreased expression of STAT3 mRNA (PMID 36331819)
- [perfluorooctane sulfonic acid co-treated with Cellulose] results in decreased expression of STAT5A mRNA (PMID 36331819)
- [perfluorooctane sulfonic acid co-treated with Cellulose] results in decreased expression of STAT5B mRNA (PMID 36331819)
- [perfluorooctane sulfonic acid co-treated with Inulin] results in decreased expression of STAT5B mRNA (PMID 36331819)
- [perfluorooctane sulfonic acid co-treated with Pectins] results in decreased expression of STAT5B mRNA (PMID 36331819)
- [perfluorooctane sulfonic acid co-treated with Cellulose] results in increased expression of STBD1 mRNA (PMID 36331819)
- [perfluorooctane sulfonic acid co-treated with Inulin] results in increased expression of STBD1 mRNA (PMID 36331819)
- [perfluorooctane sulfonic acid co-treated with Pectins] results in increased expression of STBD1 mRNA (PMID 36331819)
- [perfluorooctane sulfonic acid co-treated with Cellulose] results in increased expression of STEAP2 mRNA (PMID 36331819)
- [perfluorooctane sulfonic acid co-treated with Cellulose] results in decreased expression of STEAP4 mRNA (PMID 36331819)
- [perfluorooctane sulfonic acid co-treated with Inulin] results in decreased expression of STEAP4 mRNA (PMID 36331819)
- [perfluorooctane sulfonic acid co-treated with Pectins] results in decreased expression of STEAP4 mRNA (PMID 36331819)
- [perfluorooctane sulfonic acid co-treated with Cellulose] results in increased expression of STIL mRNA (PMID 36331819)
- [perfluorooctane sulfonic acid co-treated with Cellulose] results in decreased expression of STIM1 mRNA (PMID 36331819)
- [perfluorooctane sulfonic acid co-treated with Cellulose] results in increased expression of STK10 mRNA (PMID 36331819)
- [perfluorooctane sulfonic acid co-treated with Cellulose] results in decreased expression of STK16 mRNA (PMID 36331819)
- [perfluorooctane sulfonic acid co-treated with Inulin] results in decreased expression of STK16 mRNA (PMID 36331819)
- [perfluorooctane sulfonic acid co-treated with Inulin] results in decreased expression of STK17B mRNA (PMID 36331819)
- [perfluorooctane sulfonic acid co-treated with Pectins] results in increased expression of STK17B mRNA (PMID 36331819)
- [perfluorooctane sulfonic acid co-treated with Cellulose] results in decreased expression of STK38 mRNA (PMID 36331819)
- [perfluorooctane sulfonic acid co-treated with Cellulose] results in decreased expression of STK38L mRNA (PMID 36331819)
- [perfluorooctane sulfonic acid co-treated with Cellulose] results in increased expression of STK39 mRNA (PMID 36331819)
- [perfluorooctane sulfonic acid co-treated with Inulin] results in decreased expression of STK39 mRNA (PMID 36331819)
- [perfluorooctane sulfonic acid co-treated with Cellulose] results in decreased expression of STK4 mRNA (PMID 36331819)
- [perfluorooctane sulfonic acid co-treated with Cellulose] results in increased expression of STMN1 mRNA (PMID 36331819)
- [perfluorooctane sulfonic acid co-treated with Cellulose] results in increased expression of STOML1 mRNA (PMID 36331819)
- [perfluorooctane sulfonic acid co-treated with Cellulose] results in decreased expression of STON1 mRNA (PMID 36331819)
- [perfluorooctane sulfonic acid co-treated with Inulin] results in decreased expression of STON1 mRNA (PMID 36331819)
- [perfluorooctane sulfonic acid co-treated with Cellulose] results in decreased expression of STRA6L mRNA (PMID 36331819)
- [perfluorooctane sulfonic acid co-treated with Inulin] results in decreased expression of STRA6L mRNA (PMID 36331819)
- [perfluorooctane sulfonic acid co-treated with Pectins] results in decreased expression of STRA6L mRNA (PMID 36331819)
- [perfluorooctane sulfonic acid co-treated with Cellulose] results in increased expression of STRADA mRNA (PMID 36331819)
- [perfluorooctane sulfonic acid co-treated with Pectins] results in increased expression of STRADA mRNA (PMID 36331819)
- [perfluorooctane sulfonic acid co-treated with Cellulose] results in increased expression of STRADB mRNA (PMID 36331819)
- [perfluorooctane sulfonic acid co-treated with Cellulose] results in increased expression of STRAP mRNA (PMID 36331819)
- [perfluorooctane sulfonic acid co-treated with Inulin] results in increased expression of STRAP mRNA (PMID 36331819)
- [perfluorooctane sulfonic acid co-treated with Cellulose] results in increased expression of STRBP mRNA (PMID 36331819)
- [perfluorooctane sulfonic acid co-treated with Pectins] results in decreased expression of STRIP1 mRNA (PMID 36331819)
- [perfluorooctane sulfonic acid co-treated with Inulin] results in decreased expression of STRN4 mRNA (PMID 36331819)
- [perfluorooctane sulfonic acid co-treated with Cellulose] results in decreased expression of STX1B mRNA (PMID 36331819)
- [perfluorooctane sulfonic acid co-treated with Pectins] results in decreased expression of STX1B mRNA (PMID 36331819)
- [perfluorooctane sulfonic acid co-treated with Cellulose] results in increased expression of STX3 mRNA (PMID 36331819)
- [perfluorooctane sulfonic acid co-treated with Pectins] results in increased expression of STX3 mRNA (PMID 36331819)
- [perfluorooctane sulfonic acid co-treated with Cellulose] results in decreased expression of STX5A mRNA (PMID 36331819)
- [perfluorooctane sulfonic acid co-treated with Pectins] results in decreased expression of STXBP1 mRNA (PMID 36331819)
- [perfluorooctane sulfonic acid co-treated with Cellulose] results in decreased expression of SUCLA2 mRNA (PMID 36331819)
- [perfluorooctane sulfonic acid co-treated with Cellulose] results in increased expression of SUCLG1 mRNA (PMID 36331819)
- [perfluorooctane sulfonic acid co-treated with Cellulose] results in increased expression of SUCLG2 mRNA (PMID 36331819)
- [perfluorooctane sulfonic acid co-treated with Inulin] results in increased expression of SUCLG2 mRNA (PMID 36331819)
- [perfluorooctane sulfonic acid co-treated with Pectins] results in increased expression of SUCLG2 mRNA (PMID 36331819)
- [perfluorooctane sulfonic acid co-treated with Inulin] results in increased expression of SUCNR1 mRNA (PMID 36331819)
- [perfluorooctane sulfonic acid co-treated with Cellulose] results in increased expression of SUCO mRNA (PMID 36331819)
- [perfluorooctane sulfonic acid co-treated with Cellulose] results in decreased expression of SUDS3 mRNA (PMID 36331819)
- [perfluorooctane sulfonic acid co-treated with Cellulose] results in increased expression of SUGCT mRNA (PMID 36331819)
- [perfluorooctane sulfonic acid co-treated with Inulin] results in increased expression of SUGCT mRNA (PMID 36331819)
- [perfluorooctane sulfonic acid co-treated with Pectins] results in increased expression of SUGCT mRNA (PMID 36331819)
- [perfluorooctane sulfonic acid co-treated with Cellulose] results in increased expression of SULF2 mRNA (PMID 36331819)
- [perfluorooctane sulfonic acid co-treated with Inulin] results in increased expression of SULF2 mRNA (PMID 36331819)
- [perfluorooctane sulfonic acid co-treated with Pectins] results in increased expression of SULF2 mRNA (PMID 36331819)
- [perfluorooctane sulfonic acid co-treated with Cellulose] results in decreased expression of SULT1A1 mRNA (PMID 36331819)
- [perfluorooctane sulfonic acid co-treated with Inulin] results in decreased expression of SULT1A1 mRNA (PMID 36331819)
- [perfluorooctane sulfonic acid co-treated with Inulin] results in increased expression of SULT1B1 mRNA (PMID 36331819)
- [perfluorooctane sulfonic acid co-treated with Cellulose] results in increased expression of SULT1C2 mRNA (PMID 36331819)
- [perfluorooctane sulfonic acid co-treated with Inulin] results in increased expression of SULT1C2 mRNA (PMID 36331819)
- [perfluorooctane sulfonic acid co-treated with Cellulose] results in increased expression of SULT1D1 mRNA (PMID 36331819)
- [perfluorooctane sulfonic acid co-treated with Inulin] results in increased expression of SULT1D1 mRNA (PMID 36331819)
- [perfluorooctane sulfonic acid co-treated with Pectins] results in increased expression of SULT1D1 mRNA (PMID 36331819)
- [perfluorooctane sulfonic acid co-treated with Cellulose] results in increased expression of SULT1E1 mRNA (PMID 36331819)
- [perfluorooctane sulfonic acid co-treated with Inulin] results in decreased expression of SULT2A2 mRNA (PMID 36331819)
- [perfluorooctane sulfonic acid co-treated with Cellulose] results in increased expression of SULT2A7 mRNA (PMID 36331819)
- [perfluorooctane sulfonic acid co-treated with Inulin] results in increased expression of SULT2A7 mRNA (PMID 36331819)
- [perfluorooctane sulfonic acid co-treated with Pectins] results in increased expression of SULT2A7 mRNA (PMID 36331819)
- [perfluorooctane sulfonic acid co-treated with Cellulose] results in decreased expression of SULT2A8 mRNA (PMID 36331819)
- [perfluorooctane sulfonic acid co-treated with Pectins] results in decreased expression of SULT2A8 mRNA (PMID 36331819)
- [perfluorooctane sulfonic acid co-treated with Cellulose] results in decreased expression of SULT5A1 mRNA (PMID 36331819)
- [perfluorooctane sulfonic acid co-treated with Inulin] results in decreased expression of SULT5A1 mRNA (PMID 36331819)
- [perfluorooctane sulfonic acid co-treated with Pectins] results in decreased expression of SULT5A1 mRNA (PMID 36331819)
- [perfluorooctane sulfonic acid co-treated with Pectins] results in decreased expression of SUMF1 mRNA (PMID 36331819)
- [perfluorooctane sulfonic acid co-treated with Inulin] results in increased expression of SUMF2 mRNA (PMID 36331819)
- [perfluorooctane sulfonic acid co-treated with Cellulose] results in increased expression of SUMO1 mRNA (PMID 36331819)
- [perfluorooctane sulfonic acid co-treated with Pectins] results in increased expression of SUMO1 mRNA (PMID 36331819)
- [perfluorooctane sulfonic acid co-treated with Cellulose] results in decreased expression of SUN2 mRNA (PMID 36331819)
- [perfluorooctane sulfonic acid co-treated with Inulin] results in decreased expression of SUN2 mRNA (PMID 36331819)
- [perfluorooctane sulfonic acid co-treated with Inulin] results in decreased expression of SUPT16 mRNA (PMID 36331819)
- [perfluorooctane sulfonic acid co-treated with Cellulose] results in increased expression of SUPT3 mRNA (PMID 36331819)
- [perfluorooctane sulfonic acid co-treated with Inulin] results in increased expression of SUPT3 mRNA (PMID 36331819)
- [perfluorooctane sulfonic acid co-treated with Pectins] results in increased expression of SUPT3 mRNA (PMID 36331819)
- [perfluorooctane sulfonic acid co-treated with Pectins] results in increased expression of SUPT4A mRNA (PMID 36331819)
- [perfluorooctane sulfonic acid co-treated with Cellulose] results in increased expression of SUPV3L1 mRNA (PMID 36331819)
- [perfluorooctane sulfonic acid co-treated with Inulin] results in increased expression of SURF1 mRNA (PMID 36331819)
